TRA1 (SGD:S000001141)
GO-CAM causal activity model. Organism: Saccharomyces cerevisiae S288C.

Annotated activities:
- TRA1 acts in DNA repair [PMID 16135807]
- TRA1 acts in positive regulation of transcription by RNA polymerase II [PMID 20635087]
Other statements:
- TRA1 (contributes to histone acetyltransferase activity) [PMID 10911987]
- TRA1 (located in nucleus) [PMID 18616809]
- TRA1 (part of NuA4 histone acetyltransferase complex) [PMID 10911987]
- TRA1 (part of SAGA complex) [PMID 9885573]
- TRA1 (part of SLIK (SAGA-like) complex) [PMID 12446794]